L-leucine biosynthesis in Bacillus cereus (strain AH187)

Class: Amino-acid biosynthesis

Sub-pathway: L-leucine from 3-methyl-2-oxobutanoate
Step 2 of 4: 3-isopropylmalate dehydratase large subunit, gene leuC (BCAH187_A1561), UniProt B7HKC6, EC 4.2.1.33
  (2R,3S)-3-isopropylmalate = (2S)-2-isopropylmalate [RHEA:32287]
  Cofactors: [4Fe-4S] cluster
  Function: Catalyzes the isomerization between 2-isopropylmalate and 3-isopropylmalate, via the formation of 2-isopropylmaleate.
  Evidence for the pathway: by sequence model
Step 2 of 4: 3-isopropylmalate dehydratase small subunit, gene leuD (BCAH187_A1562), UniProt B7HKC7, EC 4.2.1.33
  (2R,3S)-3-isopropylmalate = (2S)-2-isopropylmalate [RHEA:32287]
  Function: Catalyzes the isomerization between 2-isopropylmalate and 3-isopropylmalate, via the formation of 2-isopropylmaleate.
  Evidence for the pathway: by sequence model
